Schematic representation of the role of pancreastatin (PST) in the regulation of insulin secretion from pancreatic beta cells
Chromogranin A Regulation of Obesity and Peripheral Insulin Sensitivity. Gautam K. Bandyopadhyay, et al. Front Endocrinol (Lausanne). 2017;8:20. PMC5296320, F2

(A) Schematic representation of the role of pancreastatin (PST) in the regulation of insulin secretion from pancreatic beta cells. PST-induced nitric oxide (NO) production, following a guanylate cyclase–cGMP–NOS pathway, inhibits glucose-stimulated insulin secretion (GSIS). (B) Schematic diagram showing PST inhibition of gluconeogenesis in hepatocytes. PST initiates a GTP-binding protein linked signaling cascade leading to activation of diacylglycerol (DAG) and calcium-dependent conventional PKC (cPKC), which attenuates IRS–PI3K–PDK1–AKT signaling pathway. In addition, stimulation of the cGMP–NOS pathway also assaults this signaling pathway by nitrosylation of IRS. Thus, PST-mediated suppression of this pathway allows forkhead box protein O1 (FoxO1) and sterol regulatory element-binding transcription factor 1c (SREBP1c) to stimulate expression of gluconeogenic genes, phosphoenolpyruvate carboxykinase 1 (Pck1) (also known as Pepck) and glucose-6-phosphatase (G6pc) (also known as G6Pase), and thus prevent insulin action. Under control conditions, insulin would have activated this signaling pathway, causing phosphorylation of FoxO1 (promoting its exclusion from the nucleus) and preventing processing of SREBP1 proprotein to SREBP1c with consequent inhibition of expression of gluconeogenic genes and gluconeogenesis. (C) Catestatin (CST) stimulation of lipolysis in adipocytes. Activation of α2-adrenergic receptor (α2-AR) inhibits β1/2-AR-induced lipolysis in a dominant way in obesity. CST enhances lipolysis by inhibiting α2-AR, which promotes β1/2-AR action and the consequent downstream signaling. Hormone-sensitive lipase (HSL) is an intracellular, neutral lipase that has broad substrate specificity, catalyzing the hydrolysis of triacylglycerol (TAG), diacylglycerol (DAG), monoacylglycerol (MAG), and cholesteryl esters. Its activity against DAG is about 10- and 5-fold higher than its activity against TAG and MAG, respectively, whereas its activity against cholesteryl esters is about twice its activity toward TAG. The hydrolytic activity of HSL against TAG and cholesteryl esters, but not against DAG, is stimulated by phosphorylation mediated primarily by PKA (). AC, adenylyl cyclase; FFA, free fatty acids; MGL, monoacylglycerol lipase; PKA, protein kinase A. (D) Summary of PST and CST actions.

Possible Homo sapiens genes, matched automatically to the figure's text: PDK1, GCK, GC, GOPC, MAG
